TTK
Type: protein
Organism: Homo sapiens
Identifier: P33981
Protein name: Dual specificity protein kinase TTK

Curated causal relations that act on it:
- DNA_damage (stimulus) up-regulates TTK (indirect).
  Evidence (PMID 19151762; Homo sapiens): Cell cycle progression is monitored constantly to ensure faithful passage of genetic codes and genome stability. We have demonstrated previously that, upon DNA damage, TTK/hMps1 activates the checkpoint kinase CHK2 by phosphorylating CHK2 at Thr68
- CDK2 (Cyclin-dependent kinase 2) stabilizes TTK by phosphorylation at Thr468 (DYMSCFRtPVVKNDF).
  Evidence (PMID 20861309; Homo sapiens): Cdk2 phosphorylates Mps1 at T468, attenuating the function of a degradation signal found in amino acids 420–507 (encoded by exons 12 and 13) and allowing the accumulation of a centrosomal pool of Mps1 that represents no more than 10% of total cellular Mps1 ( xref ).
- CHEK2 (Serine/threonine-protein kinase Chk2) up-regulates TTK by phosphorylation at Thr288 (SPDCDVKtDDSVVPC).
  Evidence (PMID 19151762; Homo sapiens): Phosphorylation at ttk/hmps1 thr288 is enhanced by chk2 in vitro and in vivo after ir
- PLK1 (Serine/threonine-protein kinase PLK1) up-regulates the activity of TTK by phosphorylation at Thr564 (LEEADNQtLDSYRNE), Ser214 (TVLTAQEsFSGSLGH), Ser345 (PLVSDEKsSELIITD), Thr33 (KFKNEDLtDELSLNK), Ser333 (NLKSVQNsHFKEPLV), Ser362 (TLKNKTEsSLLAKLE), Ser291 (CDVKTDDsVVPCFMK), Thr210 (LSASTVLtAQESFSG), Ser37 (EDLTDELsLNKISAD), Thr46 (NKISADTtDNSGTVN), Ser363 (LKNKTESsLLAKLEE), Thr371 (LLAKLEEtKEYQEPE), Thr594 (RLYDYEItDQYIYMV), Ser108 (DKYGQNEsFARIQVR), Thr12 (DLSGRELtIDSIMNK), Ser321 (SKPSGNDsCELRNLK), Thr458 (CKTPSSNtLDDYMSC).
  Evidence (PMID 26119734; Homo sapiens): As a result, Plk1 activity enhances Mps1 catalytic activity as well as the recruitment of the spindle assembly checkpoint components Mad1:C-Mad2 and Bub3:BubR1 to kinetochores. When assayed in vitro, Plk1 readily phosphorylated kinase-dead Mps1, confirming earlier data (Dou et al., 2011).
  Evidence (PMID 26119734; in vitro): Here, we demonstrate that Plk1 promotes checkpoint signaling at kinetochores through the phosphorylation of at least two Mps1 substrates, including KNL-1 and Mps1 itself. As a result, Plk1 activity enhances Mps1 catalytic activity as well as the recruitment of the SAC components Mad1:C-Mad2 and Bub3:BubR1 to kinetochores. Plk1 Targets Mps1 Autophosphorylation Sites In Vitro
- TTK (Dual specificity protein kinase TTK) up-regulates the activity of TTK by phosphorylation at Thr12 (DLSGRELtIDSIMNK), Thr33 (KFKNEDLtDELSLNK), Thr564 (LEEADNQtLDSYRNE), Ser37 (EDLTDELsLNKISAD), Ser214 (TVLTAQEsFSGSLGH), Ser362 (TLKNKTEsSLLAKLE), Thr371 (LLAKLEEtKEYQEPE), Ser363 (LKNKTESsLLAKLEE), Ser321 (SKPSGNDsCELRNLK).
  Evidence (PMID 26119734; in vitro): Here, we demonstrate that Plk1 promotes checkpoint signaling at kinetochores through the phosphorylation of at least two Mps1 substrates, including KNL-1 and Mps1 itself. As a result, Plk1 activity enhances Mps1 catalytic activity as well as the recruitment of the SAC components Mad1:C-Mad2 and Bub3:BubR1 to kinetochores. Plk1 Targets Mps1 Autophosphorylation Sites In Vitro
- TTK (Dual specificity protein kinase TTK) up-regulates TTK by phosphorylation at Ser742 (QQIINQIsKLHAIID), Thr676 (NQMQPDTtSVVKDSQ), Ser582 (LNKLQQHsDKIIRLY), Thr686 (VKDSQVGtVNYMPPE), Ser677 (QMQPDTTsVVKDSQV).
  Evidence (PMID 18680479; Homo sapiens): We have identified 16 sites of mps1 autophosphorylation in vitro, several of which are required for catalytic activity after expression in bacteria or in cultured human cells.
  Evidence (PMID 19120698; Homo sapiens): Autophosphorylation appears to be a priming event for kinase activation. We identified mps1 autophosphorylation sites in the activation and the p+1 loops. Whereas activation loop autophosphorylation enhances kinase activity
  Evidence (PMID 18680479; Homo sapiens): We have identified 16 sites of mps1 autophosphorylation in vitro, several of which are required for catalytic activity / autophosphorylation outside the activation segment was also important for activity in vitro, since s582a/s582d and y811f mutants exhibited decreased activity
  Evidence (PMID 19120698; Homo sapiens): Autophosphorylation appears to be a priming event for kinase activation. We identified mps1 autophosphorylation sites in the activation and the p+1 loops. Whereas activation loop autophosphorylation enhances kinase activity, autophosphorylation at the p+1 loop (t686) is associated with the active kinase.
- CDR2 (Cerebellar degeneration-related protein 2) increases the expression of TTK by transcriptional regulation (indirect).
  Evidence (PMID 20383333): Additionally, cdr2 knockdown lead to a decrease (Table 3) in four other transcripts (AURKA, CENPE, SPC25 and TTK), which are involved in kinetochore and spindle biology
- 1124329-14-1 (chemical) down-regulates TTK by chemical inhibition.
  Evidence (Other; Homo sapiens; Selleck)
- TTK (Dual specificity protein kinase TTK) down-regulates TTK by phosphorylation at Thr675 (ANQMQPDtTSVVKDS), Thr806 (NQMAKGTtEEMKYVL).
  Evidence (PMID 18680479; Homo sapiens): We have identified 16 sites of mps1 autophosphorylation in vitro, several of which are required for catalytic activity / mutation of thr675 to alanine increased mps1 catalytic domain activity, and this was reduced to wt levels by mutation to aspartate
  Evidence (PMID 18680479; Homo sapiens): We have identified 16 sites of mps1 autophosphorylation in vitro, several of which are required for catalytic activity / t806d mps1 was significantly less active than t806a, demonstrating a potential negative correlation between phosphorylation and activity at this site.
- CHEK2 (Serine/threonine-protein kinase Chk2) acts, with unknown effect, on TTK by phosphorylation at Thr288 (SPDCDVKtDDSVVPC).
  Evidence (PMID 19151762; Homo sapiens): Phosphorylation at ttk/hmps1 thr288 is enhanced by chk2 in vitro and in vivo after ir